Organisms with evidence: Taxus cuspidata, Taxus chinensis
Source: PlantCyc 17.0

Reaction steps:
1. L-phenylalanine => (3R)-β-phenylalanine (EC 5.4.3.10)
   enzyme: phenylalanine aminomutase [Taxus cuspidata], gene not recorded; evidence: PMID 15494399. Note: An annotated EST library of Taxus cuspidate was screened for phenylalanine lyase (PAL)-like sequences; one of them (PAL1981) was cloned and heterogously expressed in E. coli. The recombinant protein was capable to catalyze the isomerization of 2S-α-phenylalanine to 3R-β-phenylalanine while retaining configuration and the 3R-hydrogen at C-3. The enzyme also catalyzed the enantio-specific reverse reaction with comparable efficiency. The phenylalanine aminomutase did not require any cofactors; the reaction was autocatalytically achieved through a 4-methylideneimidazol-5-one (MIO) functional group within the active site. The observed catalytic reaction of the recombinant enzyme is in agreement with the described reaction mechanism of the native enzyme in Taxus brevifolia.
   enzyme: phenylalanine aminomutase [Taxus chinensis], gene not recorded; evidence: PMID 15494399, 15878763. Note: The phenylalanine aminomutase (PAM) was isolated and purified to apparent homogeneity from cell cultures of Taxus chinensis. Peptide sequences of the purified enzyme was used to obtain the PAM cDNA clone which was heterogously expressed in E. coli. The recombinant enzyme was demonstrated to catalyze the conversion of the only accepted substrate 2S-α-phenylalanine (L-phenylalanine) to form 3R-β-phenylalanine. The native enzyme was determined as a homodimer consisting of two 80 kDa dimers. The native enzyme exhibited a rather slow conversion indicating that PAM is one of the rate-limiting enzymes of the taxol biosynthesis. The enzyme carried out the reaction without need of cofactors and was shown to process the reaction through 4-methylideneimidazole-5-one (MIO) which is expected to be catalytic electrophile. The protein described here was very similar to the phenylalanine aminomutase from Taxus cuspidata with a 98.7% similarity.
2. (3R)-β-phenylalanine + ATP + coenzyme A => (3R)-3-amino-3-phenylpropanoyl-CoA + AMP + pyrophosphate (EC 6.2.1)
   no enzyme is linked to this step in the database

The pathway described above is: 3-amino-3-phenylpropanoyl-CoA biosynthesis

Identifier: PWY-7064
Pathway class: Cofactor, Carrier, and Vitamin Biosynthesis
Linked pathways: (3R)-3-amino-3-phenylpropanoyl-CoA -> paclitaxel biosynthesis; L-phenylalanine -> L-phenylalanine biosynthesis II
Expected taxonomic range: Fungi; Pinidae
References: PMID 15494399, 15878763, 21361343

Summary:
The assembly of the 13C-side chain of taxol is carried out in 5 steps, the first one catalyzing the intramolecular transport of the amino group and the proximate interchange of the 3S-hydrogen from 2S-α-phenylalanine (L-phenylalanine) to form 3R-β-phenylalanine. The following reaction is most likely carried out by a CoA-ligase activating 3R-β-phenylalanine to the corresponding CoA ester but the catalyzing enzyme has not yet been identified. The (3R)-3-amino-3-phenylpropanoyl-CoA is transferred to baccatin III in the next step where the resulting N-debenzoyl-2'-deoxytaxol is 2'-hydroxylated and subsequently acylated to form taxol (see taxol biosynthesis). The 13C-side chain is of pharmacological importance as its binding to β-tubulin efficiently disrupts mitosis and hence contributes significantly to the approved antitumor activity of taxol (paclitaxel), the currently most potent anticancer drug on the market. The first committed reaction in forming the 13C-side chain of taxol is the isomerization of (S)-α-phenylalanine to the (R)-β-isomer which is catalyzed by phenylalanine aminomutase. The enzymes described so far for this reaction are independent of cofactors and act through 4-methylideneimidazole-5-one (MIO) which is expected to be the catalyst within the active site [PMID 15494399] [PMID 15878763]. The underlying stereochemical mechanism of removal and interchange of the 3S-hydrogen and the amino group with retention of configuration was just recently clarified. It was shown that the active site also forms a complex with E-cinnamate which acts both as substrate and intermediate and is actively involved in the the mode of β-H and NH2 exchange [PMID 21361343].
